α-amyrin biosynthesis

Organism: Arabidopsis thaliana
Source: AraCyc 15.0

Reaction steps:
1. (3S)-2,3-epoxy-2,3-dihydrosqualene => α-amyrin (EC 5.4.99.40; RXN-8434)
   enzyme: α-amyrin synthase, encoded by LUP2 (AT1G78960.1); evidence: experimental, PMID 11247608
   enzyme: oxidosqualene cyclase, encoded by AT1G78500.1
   enzyme: α-amyrin synthase, encoded by AT1G66960.2, AT1G78480.1; evidence: computational
   enzyme: beta-amyrin synthase, encoded by AT1G78955.1; evidence: experimental, PMID 9746369, 10848960

Genes (5): LUP2, AT1G78500, LUP5, CAMS1, AT1G78480

Identifier: PWY-5377
Pathway class: Triterpenoid Biosynthesis
Evidence: experimental
References: PMID 11247608

Summary:
Thousands of nonsteroidal triterpenes have been identified, though functions for specific compounds remain to be determined. The triterpene α-amyrin is synthesized from oxidosqualene by a multifunctional 2,3-oxidosqualene-triterpene cyclase, β-amyrin synthase. This enzyme catalyzes the cyclization, rearrangement and deprotonation of oxidosqualene to simultaneously form the triterpene compounds α-amyrin, β-amyrin, and lupeol[PMID 11247608].
